12-ethyl-71,71-dihydroxy-8-propylbacteriochlorophyllide c (cpd32524) in ModelSEED biochemistry

formula C36H39MgN4O6, charge -1, mass 647.024; SMILES CCCC1=C(C(O)O)C2=Cc3c(C(C)O)c(C)c4[n]3[Mg]35<-[N]2=C1C=c1c(CC)c2c([n]13)=C(CC2=O)C1=[N]->5C(=C4C)[C@@H](C)[C@@H]1CCC(=O)[O-]

MetaCyc CPD-19770

Formed in:
- H2O + S-Adenosyl-L-methionine + 12-ethyl-71-hydroxy-8-propylbacteriochlorophyllide c <=> L-Methionine + H+ + 5'-Deoxyadenosine + 12-ethyl-71,71-dihydroxy-8-propylbacteriochlorophyllide c (rxn40940)
Consumed in:
- 12-ethyl-71,71-dihydroxy-8-propylbacteriochlorophyllide c <=> H2O + 12-ethyl-8-propylbacteriochlorophyllide e (rxn42940)